Pan-pathway inhibition
The Therapeutic Landscape for KRAS-Mutated Colorectal Cancers. Simon Manuel Tria, et al. Cancers (Basel). 2023 Apr;15(8). PMC10136970, F3

Pan-pathway inhibition. The janus kinase/signal transducer and activator of transcription (JAK/STAT) and mitogen-activated protein kinase (MAPK) pathways are both activated by a tyrosine receptor kinase such as the epidermal growth factor receptor (EGFR). The EGFR once activated leads to autophosphorylation, which in turn activates JAK proteins. The STAT protein is then activated and can activate the cyclin-dependent kinase 4/6 (CDK4/6) proteins to affect cellular physiology. In the MAPK pathway, the EGFR activates the growth factor receptor-bound protein 2 (GRB2), which acts as an adapter protein to activate the son of sevenless (SOS) protein. SOS can directly facilitate the cycling of guanine diphosphate (GDP) on the rat sarcoma virus (RAS) protein for guanine triphosphate (GTP), inducing its active conformation. Active KRAS can continue signaling through the MAPK pathway by binding the rapidly accelerated fibrosarcoma (RAF) protein, or it can act bind phosphatidylinositol-3 kinase (PI3K) and promote signaling through this pathway. RAF can then bind the MAPK/ERK kinase (MEK), which can activate extracellular signal regulated kinase (ERK). In the PI3K pathway, phosphatidylinositol-dependent kinase 1 (PDK1) is activated, which activates protein kinase B (AKT). All three pathways are distinctly different but are interconnected; the inhibition at any of one these steps can easily be compensated and therefore requires multi-targeted inhibition for effect.

Candidate Homo sapiens genes, from OCR of the figure and alias matching: EGF, EGFR, CDK4, CDK6, GRB2, PDK1
